Hydrogen Peroxide (part 2 of 7)
Mus musculus, Comparative Toxicogenomics Database, MeSH D006861

- [Hydrogen Peroxide co-treated with N-(oxo-5,6-dihydrophenanthridin-2-yl)-N,N-dimethylacetamide hydrochloride] results in increased phosphorylation of CDC5L protein (PMID 31494107)
- 2-(5-benzo(1,3)dioxol-5-yl-2-tert-butyl-3H-imidazol-4-yl)-6-methylpyridine hydrochloride inhibits the reaction [Hydrogen Peroxide results in decreased expression of CDH1 protein] (PMID 32659284)
- 6,7-dimethyl-2-(2E)-3-(1-methyl-2-phenyl-1H-pyrrolo(2,3-b)pyridin-3-yl-prop-2-enoyl)-1,2,3,4-tetrahydroisoquinoline hydrochloride inhibits the reaction [Hydrogen Peroxide results in decreased expression of CDH1 protein] (PMID 32659284)
- Acetylcysteine inhibits the reaction [Hydrogen Peroxide results in decreased expression of CDH1 protein] (PMID 32659284)
- SHC1 protein promotes the reaction [Hydrogen Peroxide results in decreased expression of CDH1 protein] (PMID 32659284)
- Gliclazide inhibits the reaction [Hydrogen Peroxide results in increased expression of CDKN1A mRNA] (PMID 12646174)
- SB 203580 inhibits the reaction [Hydrogen Peroxide results in increased expression of CDKN1A protein] (PMID 17108117)
- N-(2-(4-bromocinnamylamino)ethyl)-5-isoquinolinesulfonamide inhibits the reaction [Hydrogen Peroxide results in increased expression of CEBPB mRNA] (PMID 21220312)
- U 0126 inhibits the reaction [Hydrogen Peroxide results in increased expression of CEBPB mRNA] (PMID 21220312)
- [shogaol co-treated with Hydrogen Peroxide] results in increased expression of CHAT protein (PMID 22381256)
- shogaol inhibits the reaction [Hydrogen Peroxide results in decreased expression of CHAT protein] (PMID 22381256)
- staurosporine aglycone inhibits the reaction [[shogaol co-treated with Hydrogen Peroxide] results in increased expression of CHAT protein] (PMID 22381256)
- Hydrogen Peroxide inhibits the reaction [Melitten inhibits the reaction [Nitroprusside results in increased activity of CHUK protein]] (PMID 17067557)
- [Hydrogen Peroxide co-treated with N-(oxo-5,6-dihydrophenanthridin-2-yl)-N,N-dimethylacetamide hydrochloride] results in increased phosphorylation of CLCA1 protein (PMID 31494107)
- N-(oxo-5,6-dihydrophenanthridin-2-yl)-N,N-dimethylacetamide hydrochloride promotes the reaction [Hydrogen Peroxide results in increased phosphorylation of CLIC4 protein] (PMID 31494107)
- Hydrogen Peroxide inhibits the reaction [CNTF protein results in increased activity of STAT3 protein] (PMID 15748169)
- 2-(5-benzo(1,3)dioxol-5-yl-2-tert-butyl-3H-imidazol-4-yl)-6-methylpyridine hydrochloride inhibits the reaction [Hydrogen Peroxide results in increased expression of COL1A1 protein] (PMID 32659284)
- 6,7-dimethyl-2-(2E)-3-(1-methyl-2-phenyl-1H-pyrrolo(2,3-b)pyridin-3-yl-prop-2-enoyl)-1,2,3,4-tetrahydroisoquinoline hydrochloride inhibits the reaction [Hydrogen Peroxide results in increased expression of COL1A1 protein] (PMID 32659284)
- Acetylcysteine inhibits the reaction [Hydrogen Peroxide results in increased expression of COL1A1 protein] (PMID 32659284)
- Hydrogen Peroxide promotes the reaction [Acetaldehyde results in increased expression of COL1A1 mRNA] (PMID 10613735)
- myricitrin inhibits the reaction [Hydrogen Peroxide results in decreased expression of COL1A1 mRNA] (PMID 25130202)
- SHC1 protein promotes the reaction [Hydrogen Peroxide results in increased expression of COL1A1 protein] (PMID 32659284)
- N-(oxo-5,6-dihydrophenanthridin-2-yl)-N,N-dimethylacetamide hydrochloride promotes the reaction [Hydrogen Peroxide results in increased phosphorylation of COPRS protein] (PMID 31494107)
- N-(oxo-5,6-dihydrophenanthridin-2-yl)-N,N-dimethylacetamide hydrochloride promotes the reaction [Hydrogen Peroxide results in increased phosphorylation of COPS7A protein] (PMID 31494107)
- Polyphenols inhibits the reaction [Hydrogen Peroxide results in decreased expression of COX2 protein] (PMID 30316844)
- [Hydrogen Peroxide co-treated with N-(oxo-5,6-dihydrophenanthridin-2-yl)-N,N-dimethylacetamide hydrochloride] results in increased phosphorylation of CPSF6 protein (PMID 31494107)
- [Hydrogen Peroxide co-treated with N-(oxo-5,6-dihydrophenanthridin-2-yl)-N,N-dimethylacetamide hydrochloride] results in increased phosphorylation of CPSF7 protein (PMID 31494107)
- [Hydrogen Peroxide co-treated with N-(oxo-5,6-dihydrophenanthridin-2-yl)-N,N-dimethylacetamide hydrochloride] results in increased phosphorylation of CREB1 protein (PMID 31494107)
- [Hydrogen Peroxide co-treated with N-(oxo-5,6-dihydrophenanthridin-2-yl)-N,N-dimethylacetamide hydrochloride] results in increased phosphorylation of CSNK1E protein (PMID 31494107)
- Hydrogen Peroxide inhibits the reaction [CTCF protein binds to and results in decreased methylation of and results in decreased expression of IGF2 gene] (PMID 24558376)
- Hydrogen Peroxide promotes the reaction [HDAC1 protein binds to CTCF promoter] (PMID 24558376)
- Hydrogen Peroxide promotes the reaction [[HDAC1 protein binds to CTCF promoter] which results in decreased expression of CTCF] (PMID 24558376)
- Hydrogen Peroxide promotes the reaction [NFKB1 protein binds to CTCF promoter] (PMID 24558376)
- Hydrogen Peroxide promotes the reaction [[NFKB1 protein binds to CTCF promoter] which results in decreased expression of CTCF] (PMID 24558376)
- Hydrogen Peroxide promotes the reaction [RELA protein binds to CTCF promoter] (PMID 24558376)
- Hydrogen Peroxide promotes the reaction [[RELA protein binds to CTCF promoter] which results in decreased expression of CTCF] (PMID 24558376)
- NFKBIA gene mutant form inhibits the reaction [Hydrogen Peroxide results in decreased expression of CTCF mRNA] (PMID 24558376)
- NFKBIA gene mutant form inhibits the reaction [Hydrogen Peroxide results in decreased expression of CTCF protein] (PMID 24558376)
- protosappanin A inhibits the reaction [Hydrogen Peroxide results in increased expression of CTSK mRNA] (PMID 31966594)
- Sodium Selenite inhibits the reaction [Hydrogen Peroxide results in increased expression of CXCL12 mRNA] (PMID 17997286)
- Grape Seed Proanthocyanidins inhibits the reaction [Hydrogen Peroxide affects the localization of CYCS protein] (PMID 25242411)
- Hydrogen Peroxide promotes the reaction [andrographolide affects the reaction [beta-Naphthoflavone results in increased expression of CYP1A1 mRNA]] (PMID 21094198)
- Hydrogen Peroxide promotes the reaction [beta-Naphthoflavone results in increased expression of CYP1A1 mRNA] (PMID 21094198)
- [Hydrogen Peroxide co-treated with N-(oxo-5,6-dihydrophenanthridin-2-yl)-N,N-dimethylacetamide hydrochloride] results in increased phosphorylation of DBN1 protein (PMID 31494107)
- [Hydrogen Peroxide co-treated with N-(oxo-5,6-dihydrophenanthridin-2-yl)-N,N-dimethylacetamide hydrochloride] results in increased phosphorylation of DBNL protein (PMID 31494107)
- [Hydrogen Peroxide co-treated with N-(oxo-5,6-dihydrophenanthridin-2-yl)-N,N-dimethylacetamide hydrochloride] results in increased phosphorylation of DCAF6 protein (PMID 31494107)
- N-(oxo-5,6-dihydrophenanthridin-2-yl)-N,N-dimethylacetamide hydrochloride promotes the reaction [Hydrogen Peroxide results in increased phosphorylation of DCK protein] (PMID 31494107)
- 1,2-Dihydroxybenzene-3,5-Disulfonic Acid Disodium Salt inhibits the reaction [Hydrogen Peroxide results in increased expression of DDIT3 mRNA] (PMID 32578922)
- 2-(4-morpholinyl)-8-phenyl-4H-1-benzopyran-4-one inhibits the reaction [Hydrogen Peroxide results in increased expression of DDIT3 protein] (PMID 11145585)
- 4-phenylbutyric acid inhibits the reaction [Hydrogen Peroxide results in increased expression of DDIT3 mRNA] (PMID 32578922)
- 4-phenylbutyric acid inhibits the reaction [Hydrogen Peroxide results in increased expression of DDIT3 protein] (PMID 32578922)
- Acetylcysteine inhibits the reaction [Hydrogen Peroxide results in increased expression of DDIT3 mRNA] (PMID 32578922)
- Acetylcysteine inhibits the reaction [Hydrogen Peroxide results in increased expression of DDIT3 protein] (PMID 32578922)
- Sirolimus inhibits the reaction [Hydrogen Peroxide results in increased expression of DDIT3 protein] (PMID 11145585)
- U 0126 inhibits the reaction [Hydrogen Peroxide results in increased expression of DUSP1 mRNA] (PMID 11689710)
- DUSP5 protein inhibits the reaction [Hydrogen Peroxide results in decreased expression of SQSTM1 protein] (PMID 34740634)
- DUSP5 protein inhibits the reaction [Hydrogen Peroxide results in increased phosphorylation of MAPK1 protein] (PMID 34740634)
- DUSP5 protein inhibits the reaction [Hydrogen Peroxide results in increased phosphorylation of MAPK3 protein] (PMID 34740634)
- [Hydrogen Peroxide co-treated with N-(oxo-5,6-dihydrophenanthridin-2-yl)-N,N-dimethylacetamide hydrochloride] results in increased phosphorylation of EFCAB7 protein (PMID 31494107)
- Sodium Selenite inhibits the reaction [Hydrogen Peroxide results in decreased expression of EGF mRNA] (PMID 17997286)
- AG 1879 inhibits the reaction [Hydrogen Peroxide results in increased phosphorylation of EGFR protein] (PMID 14737115)
- 2-(2-amino-3-methoxyphenyl)-4H-1-benzopyran-4-one inhibits the reaction [Hydrogen Peroxide results in increased expression of EGR1 mRNA] (PMID 19786089)
- [Hydrogen Peroxide co-treated with N-(oxo-5,6-dihydrophenanthridin-2-yl)-N,N-dimethylacetamide hydrochloride] results in increased phosphorylation of EHBP1 protein (PMID 31494107)
- [Hydrogen Peroxide co-treated with N-(oxo-5,6-dihydrophenanthridin-2-yl)-N,N-dimethylacetamide hydrochloride] results in increased phosphorylation of EHBP1L1 protein (PMID 31494107)
- [Hydrogen Peroxide co-treated with N-(oxo-5,6-dihydrophenanthridin-2-yl)-N,N-dimethylacetamide hydrochloride] results in increased phosphorylation of EIF3B protein (PMID 31494107)
- N-(oxo-5,6-dihydrophenanthridin-2-yl)-N,N-dimethylacetamide hydrochloride inhibits the reaction [Hydrogen Peroxide results in increased phosphorylation of EIF3B protein] (PMID 31494107)
- [Hydrogen Peroxide co-treated with N-(oxo-5,6-dihydrophenanthridin-2-yl)-N,N-dimethylacetamide hydrochloride] results in increased phosphorylation of EIF4B protein (PMID 31494107)
- [Hydrogen Peroxide co-treated with N-(oxo-5,6-dihydrophenanthridin-2-yl)-N,N-dimethylacetamide hydrochloride] results in increased phosphorylation of EIF4EBP1 protein (PMID 31494107)
- [Hydrogen Peroxide co-treated with N-(oxo-5,6-dihydrophenanthridin-2-yl)-N,N-dimethylacetamide hydrochloride] results in increased phosphorylation of EIF4G1 protein (PMID 31494107)
- [Hydrogen Peroxide co-treated with N-(oxo-5,6-dihydrophenanthridin-2-yl)-N,N-dimethylacetamide hydrochloride] results in increased phosphorylation of EPHA2 protein (PMID 31494107)
- [Hydrogen Peroxide co-treated with N-(oxo-5,6-dihydrophenanthridin-2-yl)-N,N-dimethylacetamide hydrochloride] results in increased phosphorylation of EPN1 protein (PMID 31494107)
- EPO protein inhibits the reaction [GCH1 gene mutant form results in increased abundance of Hydrogen Peroxide] (PMID 25490417)
- Hydrogen Peroxide inhibits the reaction [Oxygen deficiency results in increased expression of EPO mRNA] (PMID 10756076)
- [Hydrogen Peroxide co-treated with N-(oxo-5,6-dihydrophenanthridin-2-yl)-N,N-dimethylacetamide hydrochloride] results in increased phosphorylation of ERBB2IP protein (PMID 31494107)
- [Hydrogen Peroxide co-treated with N-(oxo-5,6-dihydrophenanthridin-2-yl)-N,N-dimethylacetamide hydrochloride] results in increased phosphorylation of ERCC6L protein (PMID 31494107)
- [Hydrogen Peroxide co-treated with N-(oxo-5,6-dihydrophenanthridin-2-yl)-N,N-dimethylacetamide hydrochloride] results in increased phosphorylation of ETV3 protein (PMID 31494107)
- FGF1 protein results in decreased susceptibility to Hydrogen Peroxide (PMID 16222742)
- Hydrogen Peroxide inhibits the reaction [SLC31A1 gene mutant form inhibits the reaction [FGF2 protein results in increased phosphorylation of MAPK1 protein]] (PMID 22842628)
- Hydrogen Peroxide inhibits the reaction [SLC31A1 gene mutant form inhibits the reaction [FGF2 protein results in increased phosphorylation of MAPK3 protein]] (PMID 22842628)
- Sodium Selenite promotes the reaction [Hydrogen Peroxide results in decreased expression of FGFR2 mRNA] (PMID 17997286)
- [Hydrogen Peroxide co-treated with N-(oxo-5,6-dihydrophenanthridin-2-yl)-N,N-dimethylacetamide hydrochloride] results in increased phosphorylation of FILIP1L protein (PMID 31494107)
- N-(oxo-5,6-dihydrophenanthridin-2-yl)-N,N-dimethylacetamide hydrochloride promotes the reaction [Hydrogen Peroxide results in increased phosphorylation of FLNB protein] (PMID 31494107)
- [Hydrogen Peroxide co-treated with N-(oxo-5,6-dihydrophenanthridin-2-yl)-N,N-dimethylacetamide hydrochloride] results in increased phosphorylation of FLNC protein (PMID 31494107)
- Hydrogen Peroxide promotes the reaction [JUN protein binds to FOS protein] (PMID 11728812)
- Hydrogen Peroxide results in increased expression of and affects the localization of FOXO1 protein (PMID 27057282)
- procyanidin B2 inhibits the reaction [Hydrogen Peroxide results in increased expression of and affects the localization of FOXO1 protein] (PMID 27057282)
- procyanidin B2 inhibits the reaction [Hydrogen Peroxide results in increased expression of FOXO1 mRNA] (PMID 27057282)
- Acetylcysteine inhibits the reaction [Hydrogen Peroxide results in increased phosphorylation of FOXO3 protein] (PMID 20883752)
- [Hydrogen Peroxide co-treated with N-(oxo-5,6-dihydrophenanthridin-2-yl)-N,N-dimethylacetamide hydrochloride] results in increased phosphorylation of FOXO3 protein (PMID 31494107)
- [Hydrogen Peroxide co-treated with N-(oxo-5,6-dihydrophenanthridin-2-yl)-N,N-dimethylacetamide hydrochloride] results in increased phosphorylation of FRS2 protein (PMID 31494107)
- [Hydrogen Peroxide co-treated with N-(oxo-5,6-dihydrophenanthridin-2-yl)-N,N-dimethylacetamide hydrochloride] results in increased phosphorylation of FXR1 protein (PMID 31494107)
- [Hydrogen Peroxide co-treated with N-(oxo-5,6-dihydrophenanthridin-2-yl)-N,N-dimethylacetamide hydrochloride] results in increased phosphorylation of G3BP1 protein (PMID 31494107)
- [Hydrogen Peroxide co-treated with N-(oxo-5,6-dihydrophenanthridin-2-yl)-N,N-dimethylacetamide hydrochloride] results in increased phosphorylation of GAPVD1 protein (PMID 31494107)
- [Hydrogen Peroxide co-treated with N-(oxo-5,6-dihydrophenanthridin-2-yl)-N,N-dimethylacetamide hydrochloride] results in increased phosphorylation of GATAD2B protein (PMID 31494107)
- N-(oxo-5,6-dihydrophenanthridin-2-yl)-N,N-dimethylacetamide hydrochloride promotes the reaction [Hydrogen Peroxide results in increased phosphorylation of GATAD2B protein] (PMID 31494107)
- GCH1 gene mutant form results in increased abundance of Hydrogen Peroxide (PMID 25490417)
- GCH1 protein affects the abundance of Hydrogen Peroxide (PMID 21963838)
- GCLC protein inhibits the reaction [Hydrogen Peroxide results in decreased abundance of Glutathione] (PMID 19914271)
- GCLC protein results in decreased susceptibility to Hydrogen Peroxide (PMID 19914271)
- N-(oxo-5,6-dihydrophenanthridin-2-yl)-N,N-dimethylacetamide hydrochloride promotes the reaction [Hydrogen Peroxide results in increased phosphorylation of GCLC protein] (PMID 31494107)
- [GCLM protein results in decreased susceptibility to domoic acid] which results in decreased susceptibility to Hydrogen Peroxide (PMID 23315585)
- Sodium Selenite inhibits the reaction [Hydrogen Peroxide results in decreased expression of GDNF mRNA] (PMID 17997286)
- Sodium Selenite inhibits the reaction [Hydrogen Peroxide results in increased expression of GFAP mRNA] (PMID 17997286)
- [Hydrogen Peroxide co-treated with N-(oxo-5,6-dihydrophenanthridin-2-yl)-N,N-dimethylacetamide hydrochloride] results in increased phosphorylation of GGNBP2 protein (PMID 31494107)
- GHR gene mutant form results in decreased susceptibility to Hydrogen Peroxide (PMID 15701676, 16713617)
- GHR protein affects the susceptibility to Hydrogen Peroxide (PMID 19786089)
- [GMFB protein co-treated with Hydrogen Peroxide] results in increased abundance of Hydrogen Peroxide (PMID 12791701)
- [GMFB protein co-treated with TNF protein] results in increased abundance of Hydrogen Peroxide (PMID 12791701)
- GMFB protein results in increased susceptibility to Hydrogen Peroxide (PMID 12791701)
- SB 203580 inhibits the reaction [[GMFB protein co-treated with Hydrogen Peroxide] results in increased abundance of Hydrogen Peroxide] (PMID 12791701)
- [Hydrogen Peroxide co-treated with N-(oxo-5,6-dihydrophenanthridin-2-yl)-N,N-dimethylacetamide hydrochloride] results in increased phosphorylation of GOLGA5 protein (PMID 31494107)
- Acetylcysteine inhibits the reaction [Hydrogen Peroxide results in decreased activity of GPX1 protein] (PMID 35112789)
- GPX1 protein inhibits the reaction [Hydrogen Peroxide results in decreased acetylation of H3F4 protein] (PMID 18560803)
- GPX1 protein inhibits the reaction [Hydrogen Peroxide results in decreased acetylation of H4C16 protein] (PMID 18560803)
- GPX1 protein results in decreased susceptibility to Hydrogen Peroxide (PMID 16721761)
- GPX1 protein results in increased metabolism of Hydrogen Peroxide (PMID 9126277)
- necrostatin-1 inhibits the reaction [Hydrogen Peroxide results in decreased activity of GPX1 protein] (PMID 35112789)
- Phycocyanin inhibits the reaction [Hydrogen Peroxide results in decreased activity of GPX1 protein] (PMID 35112789)
- Hydrogen Peroxide affects the reaction [SHC1 protein affects the expression of GPX3 mRNA] (PMID 16972253)
- GPX4 gene mutant form results in increased susceptibility to Hydrogen Peroxide (PMID 12566075)
- GPX4 protein results in decreased susceptibility to Hydrogen Peroxide (PMID 12566075)
- GPX4 results in decreased susceptibility to Hydrogen Peroxide (PMID 18206984)
- GPX5 protein affects the metabolism of Hydrogen Peroxide (PMID 12788088, 9035686)
- [Hydrogen Peroxide co-treated with N-(oxo-5,6-dihydrophenanthridin-2-yl)-N,N-dimethylacetamide hydrochloride] results in increased phosphorylation of GSK3A protein (PMID 31494107)
- N-(oxo-5,6-dihydrophenanthridin-2-yl)-N,N-dimethylacetamide hydrochloride promotes the reaction [Hydrogen Peroxide results in increased phosphorylation of GSK3A protein] (PMID 31494107)
- GSTA4 gene mutant form results in increased susceptibility to Hydrogen Peroxide (PMID 24353929)
- GSTA4 protein inhibits the reaction [Hydrogen Peroxide results in increased phosphorylation of MAPK8 protein] (PMID 15064094)
- GSTA4 protein results in decreased susceptibility to Hydrogen Peroxide (PMID 15064094, 19482077, 9073611)
- GSTP1 protein results in decreased susceptibility to Hydrogen Peroxide (PMID 15386426)
- [Hydrogen Peroxide co-treated with N-(oxo-5,6-dihydrophenanthridin-2-yl)-N,N-dimethylacetamide hydrochloride] results in increased phosphorylation of GTSE1 protein (PMID 31494107)
- [Hydrogen Peroxide co-treated with N-(oxo-5,6-dihydrophenanthridin-2-yl)-N,N-dimethylacetamide hydrochloride] results in increased phosphorylation of H1F3 protein (PMID 31494107)
- [Hydrogen Peroxide co-treated with N-(oxo-5,6-dihydrophenanthridin-2-yl)-N,N-dimethylacetamide hydrochloride] results in increased phosphorylation of H2AX protein (PMID 31494107)
- N-(2-(4-bromocinnamylamino)ethyl)-5-isoquinolinesulfonamide inhibits the reaction [Hydrogen Peroxide results in increased expression of HAS2 mRNA] (PMID 21220312)
- U 0126 inhibits the reaction [Hydrogen Peroxide results in increased expression of HAS2 mRNA] (PMID 21220312)
- [Hydrogen Peroxide co-treated with N-(oxo-5,6-dihydrophenanthridin-2-yl)-N,N-dimethylacetamide hydrochloride] results in increased phosphorylation of HDGF protein (PMID 31494107)
- [Hydrogen Peroxide co-treated with N-(oxo-5,6-dihydrophenanthridin-2-yl)-N,N-dimethylacetamide hydrochloride] results in increased phosphorylation of HECTD1 protein (PMID 31494107)
- [Hydrogen Peroxide co-treated with N-(oxo-5,6-dihydrophenanthridin-2-yl)-N,N-dimethylacetamide hydrochloride] results in increased phosphorylation of HELZ protein (PMID 31494107)
- HSPA1A protein inhibits the reaction [Hydrogen Peroxide affects the localization of HMGB1 protein] (PMID 17513788)
- HSPA1A protein inhibits the reaction [Hydrogen Peroxide results in increased secretion of HMGB1 protein] (PMID 17513788)
- Hydrogen Peroxide promotes the reaction [HSPA1A protein binds to HMGB1 protein] (PMID 17513788)
- Quercetin inhibits the reaction [Hydrogen Peroxide promotes the reaction [HSPA1A protein binds to HMGB1 protein]] (PMID 17513788)
- N-(oxo-5,6-dihydrophenanthridin-2-yl)-N,N-dimethylacetamide hydrochloride inhibits the reaction [Hydrogen Peroxide results in increased phosphorylation of HMGN1 protein] (PMID 31494107)
- Acetylcysteine inhibits the reaction [Hydrogen Peroxide results in increased expression of HMOX1 mRNA] (PMID 7538129)
- Gliclazide inhibits the reaction [Hydrogen Peroxide results in increased expression of HMOX1 mRNA] (PMID 12646174)
- HMOX1 enhancer affects the reaction [Hydrogen Peroxide results in increased expression of HMOX1 mRNA] (PMID 7538129, 7538129)
- HMOX1 protein inhibits the reaction [manganese chloride results in increased abundance of Hydrogen Peroxide] (PMID 21963524)
- [Hydrogen Peroxide co-treated with N-(oxo-5,6-dihydrophenanthridin-2-yl)-N,N-dimethylacetamide hydrochloride] results in increased phosphorylation of HMOX1 protein (PMID 31494107)
- Hydrogen Peroxide promotes the reaction [TRP53 protein results in increased expression of HMOX1 mRNA] (PMID 21552291)
- Hydrogen Peroxide promotes the reaction [TRP53 protein results in increased expression of HMOX1 protein] (PMID 21552291)
- NFE2L2 protein affects the reaction [Hydrogen Peroxide results in increased expression of HMOX1 protein] (PMID 29950142)
- N-(oxo-5,6-dihydrophenanthridin-2-yl)-N,N-dimethylacetamide hydrochloride promotes the reaction [Hydrogen Peroxide results in increased phosphorylation of HMOX1 protein] (PMID 31494107)
- SOD2 mutant form inhibits the reaction [Hydrogen Peroxide results in increased expression of HMOX1 protein] (PMID 24740755)
- HRAS protein affects the susceptibility to [Hydrogen Peroxide results in increased activity of MAPK1 protein] (PMID 14975446)
- HRAS protein affects the susceptibility to [Hydrogen Peroxide results in increased activity of MAPK3 protein] (PMID 14975446)
- Quercetin inhibits the reaction [Hydrogen Peroxide affects the localization of HSPA1A protein] (PMID 17513788)
- HSPB1 protein inhibits the reaction [1,2-Dihydroxybenzene-3,5-Disulfonic Acid Disodium Salt inhibits the reaction [Hydrogen Peroxide results in increased activity of MAPK1 protein]] (PMID 14975446)
- HSPB1 protein inhibits the reaction [1,2-Dihydroxybenzene-3,5-Disulfonic Acid Disodium Salt inhibits the reaction [Hydrogen Peroxide results in increased activity of MAPK3 protein]] (PMID 14975446)
- HSPB1 protein inhibits the reaction [1,2-Dihydroxybenzene-3,5-Disulfonic Acid Disodium Salt results in decreased susceptibility to Hydrogen Peroxide] (PMID 14975446)
- HSPB1 protein inhibits the reaction [[Hydrogen Peroxide affects the activity of PDGFRB protein] which results in increased activity of MAPK1 protein] (PMID 14975446)
- HSPB1 protein inhibits the reaction [[Hydrogen Peroxide affects the activity of PDGFRB protein] which results in increased activity of MAPK3 protein] (PMID 14975446)
- HSPB1 protein inhibits the reaction [[Hydrogen Peroxide affects the activity of PRKCD protein] which results in increased activity of MAPK1 protein] (PMID 14975446)
- HSPB1 protein inhibits the reaction [[Hydrogen Peroxide affects the activity of PRKCD protein] which results in increased activity of MAPK3 protein] (PMID 14975446)
- HSPB1 protein inhibits the reaction [[Hydrogen Peroxide affects the activity of SRC protein] which results in increased activity of MAPK1 protein] (PMID 14975446)
- HSPB1 protein inhibits the reaction [[Hydrogen Peroxide affects the activity of SRC protein] which results in increased activity of MAPK3 protein] (PMID 14975446)
- HSPB1 protein promotes the reaction [Hydrogen Peroxide results in increased activity of SOD2 protein] (PMID 14975446)
- HSPB1 protein results in decreased susceptibility to Hydrogen Peroxide (PMID 14975446)
- HSPB1 protein results in decreased susceptibility to [Hydrogen Peroxide results in increased activity of MAPK1 protein] (PMID 14975446)
- HSPB1 protein results in decreased susceptibility to [Hydrogen Peroxide results in increased activity of MAPK3 protein] (PMID 14975446)
- [Hydrogen Peroxide co-treated with N-(oxo-5,6-dihydrophenanthridin-2-yl)-N,N-dimethylacetamide hydrochloride] results in increased phosphorylation of HSPBP1 protein (PMID 31494107)
- [Hydrogen Peroxide co-treated with N-(oxo-5,6-dihydrophenanthridin-2-yl)-N,N-dimethylacetamide hydrochloride] results in increased phosphorylation of HTATSF1 protein (PMID 31494107)
- Hydrogen Peroxide inhibits the reaction [IFNG protein results in increased phosphorylation of and results in increased activity of JAK2 protein] (PMID 12847270)
- Hydrogen Peroxide inhibits the reaction [IFNG protein results in increased phosphorylation of STAT1 protein] (PMID 12847270)
- Hydrogen Peroxide promotes the reaction [15-deoxy-delta(12,14)-prostaglandin J2 inhibits the reaction [IFNG protein results in increased phosphorylation of STAT1 protein]] (PMID 12847270)
- [IL1B protein co-treated with IFNG protein] results in increased abundance of Hydrogen Peroxide (PMID 19071154)
- sulforaphane inhibits the reaction [[IL1B protein co-treated with IFNG protein] results in increased abundance of Hydrogen Peroxide] (PMID 19071154)
- IGF1R gene mutant form results in decreased susceptibility to Hydrogen Peroxide (PMID 15761239)
- Hydrogen Peroxide results in increased methylation of and results in increased expression of IGF2 gene (PMID 24558376)
- Hydrogen Peroxide inhibits the reaction [Melitten inhibits the reaction [Nitroprusside results in increased activity of IKBKB protein]] (PMID 17067557)
- IKBKB protein affects the susceptibility to Hydrogen Peroxide (PMID 20159942)
- Hydrogen Peroxide inhibits the reaction [N-bromotaurine inhibits the reaction [Lipopolysaccharides results in increased secretion of IL10 protein]] (PMID 15723204)
- Hydrogen Peroxide results in decreased expression of [IL12A protein binds to IL12B protein] (PMID 16249388)
- Hydrogen Peroxide inhibits the reaction [N-bromotaurine inhibits the reaction [Lipopolysaccharides results in increased secretion of IL12B protein]] (PMID 15723204)
- Trifluoperazine inhibits the reaction [Hydrogen Peroxide results in decreased expression of IL12B protein] (PMID 16249388)
- 1-(3,4-dihydroxyphenyl)-3-(2-methoxyphenyl)prop-2-en-1-one inhibits the reaction [Hydrogen Peroxide results in increased expression of IL6 protein] (PMID 28063877)
- chrysoeriol inhibits the reaction [Hydrogen Peroxide results in increased expression of IL6 protein] (PMID 20981859)
- dehydrocostus lactone inhibits the reaction [Hydrogen Peroxide results in increased secretion of IL6 protein] (PMID 19457452)
- Hydrogen Peroxide inhibits the reaction [N-bromotaurine inhibits the reaction [Lipopolysaccharides results in increased secretion of IL6 protein]] (PMID 15723204)
- Hydrogen Peroxide results in increased expression of and results in increased secretion of IL6 protein (PMID 25512378)
- myricitrin inhibits the reaction [Hydrogen Peroxide results in increased expression of IL6 protein] (PMID 25130202)
- TRP53 protein affects the reaction [Hydrogen Peroxide results in increased expression of IL6 mRNA] (PMID 25512378)
- TXNIP promotes the reaction [Hydrogen Peroxide results in increased expression of IL6 mRNA] (PMID 10843682)
- N-(oxo-5,6-dihydrophenanthridin-2-yl)-N,N-dimethylacetamide hydrochloride promotes the reaction [Hydrogen Peroxide results in increased phosphorylation of INPP5F protein] (PMID 31494107)
- N-(oxo-5,6-dihydrophenanthridin-2-yl)-N,N-dimethylacetamide hydrochloride inhibits the reaction [Hydrogen Peroxide results in increased phosphorylation of IRF2BP2 protein] (PMID 31494107)
- Acetylcysteine inhibits the reaction [Hydrogen Peroxide results in increased expression of JUN protein] (PMID 19038359)
- Acetylcysteine inhibits the reaction [Hydrogen Peroxide results in increased expression of JUN protein modified form] (PMID 19038359)
- [Hydrogen Peroxide co-treated with N-(oxo-5,6-dihydrophenanthridin-2-yl)-N,N-dimethylacetamide hydrochloride] results in increased phosphorylation of JUNB protein (PMID 31494107)
- Hydrogen Peroxide promotes the reaction [4-(2-pyridylazo)resorcinol inhibits the reaction [Zinc binds to KEAP1 protein]] (PMID 15865434)
- N-(oxo-5,6-dihydrophenanthridin-2-yl)-N,N-dimethylacetamide hydrochloride promotes the reaction [Hydrogen Peroxide results in increased phosphorylation of KHSRP protein] (PMID 31494107)
- [Hydrogen Peroxide co-treated with N-(oxo-5,6-dihydrophenanthridin-2-yl)-N,N-dimethylacetamide hydrochloride] results in increased phosphorylation of KIF11 protein (PMID 31494107)
- [Hydrogen Peroxide co-treated with N-(oxo-5,6-dihydrophenanthridin-2-yl)-N,N-dimethylacetamide hydrochloride] results in increased phosphorylation of KIF15 protein (PMID 31494107)
- N-(oxo-5,6-dihydrophenanthridin-2-yl)-N,N-dimethylacetamide hydrochloride promotes the reaction [Hydrogen Peroxide results in increased phosphorylation of KIF23 protein] (PMID 31494107)
- [Hydrogen Peroxide co-treated with N-(oxo-5,6-dihydrophenanthridin-2-yl)-N,N-dimethylacetamide hydrochloride] results in increased phosphorylation of KNL1 protein (PMID 31494107)
- NFE2L2 protein affects the reaction [Hydrogen Peroxide results in increased expression of LAMP2 protein alternative form] (PMID 29950142)
